A compound

[Properties]
  Formula: C17H26N2O14P2
  Exact mass: 544.0859
  Mol weight: 544.34

[Reactions]
  this compound + NADPH + H+ <=> dTDP-L-mycarose + NADP+ (R06436, EC 1.1.1.-)
  dTDP-3-methyl-4-oxo-2,6-dideoxy-D-glucose <=> this compound (R08934, EC 5.1.3.-)

[Pathways]
  Polyketide sugar unit biosynthesis (map00523)
  Metabolic pathways (map01100)
  Biosynthesis of secondary metabolites (map01110)
  Biosynthesis of nucleotide sugars (map01250)

[Modules]
  dTDP-L-mycarose biosynthesis (M00798)

The compound described above: dTDP-3-methyl-4-oxo-2,6-dideoxy-L-allose
KEGG compound C11915
Also called: dTDP-4-keto-3-C-methyl-2,6-dideoxy-L-allose; dTDP-4-dehydro-3-C-methyl-2,6-dideoxy-beta-L-allose

[Cross-references]
  PubChem: 14076
  NIKKAJI: J2.777.762G
